Organism: Homo sapiens
Source: CellChatDB, pathway

Members (5):
1. ENPP1, GPC4, INS, INSR, PTPRF

Category: INSULIN